Pathway: 2-deoxy-D-ribose 1-phosphate degradation
Organism: Haemophilus influenzae (strain ATCC 51907 / DSM 11121 / KW20 / Rd)

Class: Carbohydrate degradation

Sub-pathway: D-glyceraldehyde 3-phosphate and acetaldehyde from 2-deoxy-alpha-D-ribose 1-phosphate
Step 2 of 2: Deoxyribose-phosphate aldolase, gene deoC (HI_1116), UniProt P44430, EC 4.1.2.4
  2-deoxy-D-ribose 5-phosphate = D-glyceraldehyde 3-phosphate + acetaldehyde [RHEA:12821]
  Location: Cytoplasm
  Evidence for the pathway: by sequence model
